2,2',4,4'-tetrahydroxybenzophenone
Rattus norvegicus, Comparative Toxicogenomics Database, MeSH C035476

2,2',4,4'-tetrahydroxybenzophenone results in increased expression of mRNA:
- C3, Esr1, Sprr1b (PMID 15458795)
- Esr2, Esrra (PMID 15458797)
- Ar (PMID 37543253)

2,2',4,4'-tetrahydroxybenzophenone results in decreased expression of mRNA:
- Ahr, Esr1, Esrra (PMID 15458797)
- Esr2 (PMID 15458795)

2,2',4,4'-tetrahydroxybenzophenone results in decreased expression of protein:
- Trh, Tshb (PMID 29660579)

2,2',4,4'-tetrahydroxybenzophenone results in increased activity of protein:
- Esr1 (PMID 12504345)

2,2',4,4'-tetrahydroxybenzophenone results in increased localization of protein:
- Gper1 (PMID 37543253)

2,2',4,4'-tetrahydroxybenzophenone results in decreased activity of protein:
- Hsd3b2 (PMID 37217011)

Interactions in context:
- 2,2',4,4'-tetrahydroxybenzophenone affects the expression of and affects the localization of ESR1 protein (PMID 37543253)
- 2,2',4,4'-tetrahydroxybenzophenone binds to and results in increased activity of ESR1 protein (PMID 15458795)
- 2,2',4,4'-tetrahydroxybenzophenone affects the expression of and affects the localization of ESR2 protein (PMID 37543253)
- 2,2',4,4'-tetrahydroxybenzophenone binds to and results in increased activity of ESR2 protein (PMID 15458795)

Effects on cell and tissue processes:
- 2,2',4,4'-tetrahydroxybenzophenone promotes the reaction [lipopolysaccharide, E. coli O26-B6 results in increased cell population proliferation], in Spleen (PMID 29660579)
- 2,2',4,4'-tetrahydroxybenzophenone results in increased negative regulation of B cell proliferation, in Testis (PMID 37543253)
- 2,2',4,4'-tetrahydroxybenzophenone results in increased negative regulation of luteinizing hormone secretion, in Blood, Serum (PMID 37543253)
- 2,2',4,4'-tetrahydroxybenzophenone results in increased negative regulation of testosterone biosynthetic process, in Blood (PMID 37543253)
- 2,2',4,4'-tetrahydroxybenzophenone results in increased negative regulation of testosterone biosynthetic process, in Testis (PMID 37543253)
- 2,2',4,4'-tetrahydroxybenzophenone results in increased nitric oxide biosynthetic process, in Spleen, Cells, Cultured (PMID 29660579)
- 2,2',4,4'-tetrahydroxybenzophenone results in increased nitric oxide biosynthetic process, in Thymocytes, Cells, Cultured (PMID 29660579)
- 2,2',4,4'-tetrahydroxybenzophenone results in increased positive regulation of estradiol secretion, in Blood (PMID 37543253)
- 2,2',4,4'-tetrahydroxybenzophenone results in increased positive regulation of monocyte extravasation, in Testis (PMID 37543253)
- 2,2',4,4'-tetrahydroxybenzophenone results in increased positive regulation of T cell proliferation, in Testis (PMID 37543253)
- 2,2',4,4'-tetrahydroxybenzophenone affects regulation of T cell extravasation, in Testis (PMID 37543253)
- 2,2',4,4'-tetrahydroxybenzophenone results in decreased sperm motility, in Testis, Spermatozoa (PMID 37543253)
